One subsystem of Herrgård2008_MetabolicNetwork_Yeast (BioModels MODEL0072364382), a genome-scale metabolic model of Saccharomyces cerevisiae: 13 reactions.

reaction | equation | compartment | EC | gene rule | PMID
alcohol dehydrogenase (glycerol, NADP) | D-Glyceraldehyde + H+ + NADPH ⇌ Glycerol + NADP+ | cytoplasm | 1.1.1.21 | - | 12210903
glycerol-3-phosphatase | Glycerol 3-phosphate + H2O ⇌ Glycerol + Phosphate | cytoplasm | - | - | -
Glycerol dehydrogenase (NADP-dependent) | Glycerol + NADP+ ⇌ Dihydroxyacetone + H+ + NADPH | cytoplasm | - | - | 11113971
dihydroxyacetone kinase | ATP + Dihydroxyacetone ⇌ ADP + Dihydroxyacetone phosphate + H+ | cytoplasm | 2.7.1.29 | - | -
glycerol-3-phosphate dehydrogenase (NAD) | Dihydroxyacetone phosphate + H+ + NADH ⇌ Glycerol 3-phosphate + NAD+ | cytoplasm | 1.1.1.8 | - | 8196651
glycerol kinase | ATP + Glycerol ⇌ ADP + Glycerol 3-phosphate + H+ | cytoplasm | 2.7.1.30 | - | -
Glycerophosphodiester phosphodiesterase (Glycerophosphocholine) | sn-Glycero-3-phosphocholine + H2O ⇌ Choline + Glycerol 3-phosphate + H+ | cytoplasm | 3.1.4.46 | - | 16141200
glycerol-3-phosphate dehydrogenase (NAD) | Dihydroxyacetone phosphate + H+ + NADH ⇌ Glycerol 3-phosphate + NAD+ | cytoplasm | - | - | 8196651
glycerol-3-phosphatase | Glycerol 3-phosphate + H2O ⇌ Glycerol + Phosphate | cytoplasm | - | - | -
alcohol dehydrogenase (glycerol, NADP) | D-Glyceraldehyde + H+ + NADPH ⇌ Glycerol + NADP+ | cytoplasm | - | - | 12210903
dihydroxyacetone kinase | ATP + Dihydroxyacetone ⇌ ADP + Dihydroxyacetone phosphate + H+ | cytoplasm | 2.7.1.29 | - | -
glycerol-3-phosphate dehydrogenase (NAD), mitochondrial | Dihydroxyacetone phosphate + H+ + NADH ⇌ Glycerol 3-phosphate + NAD+ | mitochondrion | 1.1.1.8 | - | -
glycerol-3-phosphate dehydrogenase (FAD), mitochondrial | FAD + Glycerol 3-phosphate ⇌ Dihydroxyacetone phosphate + FADH2 | mitochondrion | 1.1.99.5 | - | -

Subsystem: Glycerolipid Metabolism